Reaction: D-Fructose 6-phosphate + Adenosine 5-O-(3-thiotriphosphate) <-> ADP + D-Fructose 6-phosphate-gamma-S (SABIO-RK)
MetaNetX Reaction: MNXR133504

Escherichia coli: 6-phosphofructokinase (EC 2.7.1.11). Source: Reaction path of phosphofructo-1-kinase is altered by mutagenesis and alternative substrates (PMID 11300773).
  - Adenosine 5-O-(3-thiotriphosphate) + D-Fructose 6-phosphate => ADP + D-Fructose 6-phosphate-gamma-S; rate law Michaelis-Menten; recombinant; pH 7.2, 30 °C; kcat 0.016 s^-1, Km(D-Fructose 6-phosphate) 0.00014 M, concentration(Adenosine 5-O-(3-thiotriphosphate)) 0.002 M
  - Adenosine 5-O-(3-thiotriphosphate) + D-Fructose 6-phosphate => ADP + D-Fructose 6-phosphate-gamma-S; rate law Michaelis-Menten; recombinant; pH 7.2, 30 °C; kcat 0.016 s^-1, Km(Adenosine 5-O-(3-thiotriphosphate)) 9.6e-05 M, concentration(D-Fructose 6-phosphate) 0.0001 M, concentration(Adenosine 5-O-(3-thiotriphosphate)) 0 to 0.008 M
Escherichia coli: 6-phosphofructokinase (EC 2.7.1.11), pfkA (P0A796). Source: The cooperativity and allosteric inhibition of Escherichia coli phosphofructokinase depend on the interaction between threonine-125 and ATP (PMID 8202475).
  - D-Fructose 6-phosphate + Adenosine 5-O-(3-thiotriphosphate) => ADP + D-Fructose 6-phosphate-gamma-S; rate law Hill Cooperativity; recombinant; pH 8.2; Km(Adenosine 5-O-(3-thiotriphosphate)) 1e-05 M, S_half(D-Fructose 6-phosphate) 0.00041 M, Hill coefficient(D-Fructose 6-phosphate) 0.8, kcat 0.33 s^-1, concentration(Adenosine 5-O-(3-thiotriphosphate)) 0.001 M, concentration(D-Fructose 6-phosphate) 0 to 0.0015 M